Caption: Regulation of the expression of FPRs and tyrosine kinase receptors (TKRs) by high glucose (HG). The expression of FPRs (Fprs) on inflammatory and tumor cells is up-regulated by HG through a ROS-PKC-MAPK and NFκB/AP1 pathway. The enhanced expression of Fpr2 and bFGFR on Müller glial cells promotes cell infiltration and expansion in the retina to exacerbate diabetic retinopathy. On human glioblastoma (GBM) cells, enhanced expression of FPR1 and EGFR induced by high glucose promotes cell chemotaxis, tumorigenesis, invasion, and production of angiogenic vascular endothelial growth factor (VEGF) to exacerbate the malignant phenotype.
Paper: The Contribution of Chemoattractant GPCRs, Formylpeptide Receptors, to Inflammation and Cancer. Weiwei Liang, et al. Front Endocrinol (Lausanne). 2020;11:17. PMC6993212, F2
Pathway figure: The expression of FPRs and tyrosine kinase receptors (TKRs) by high glucose (HG)
